CPD-17281 (cpd37227) in ModelSEED biochemistry

formula C20H31OR, charge 0; SMILES *C(=O)CCCCCC/C=C\C/C=C\C/C=C\C/C=C\CC

Synonyms: (8Z,11Z,14Z,17Z)-eicosatetraenoyl-containing glycerolipid; (8Z,11Z,14Z,17Z)-icosa-8,11,14,17-tetraenoyl-lipid; a [glycerolipid]-(8Z,11Z,14Z,17Z)-eicosatetraenoate; a [glycerolipid]-(8Z,11Z,14Z,17Z)-icosatetraenoate; a [glycerolipid]-icosatetraenoate; an (8Z,11Z,14Z,17Z)-eicosatetraenoyl-containing glycerolipid

MetaCyc CPD-17281; ChEBI 90082

Formed in:
- H+ + RH + (8Z,11Z,14Z,17Z)-Icosatetraenoyl-CoA <=> CoA + CPD-17281 (rxn45584)
- O2 + 2 H+ + 2 FERROCYTOCHROME-B5 + (11Z,14Z,17Z)-icosatrienoyl-lipid <=> 2 H2O + 2 FERRICYTOCHROME-B5 + CPD-17281 (rxn48218)
- O2 + 2 H+ + (11Z,14Z,17Z)-icosatrienoyl-lipid + 2 Fe(II)-[cytochrome b5] <=> 2 H2O + CPD-17281 + 2 Fe(III)-[cytochrome b5] (rxn52350)
Consumed in:
- O2 + 2 H+ + 2 FERROCYTOCHROME-B5 + CPD-17281 <=> 2 H2O + 2 FERRICYTOCHROME-B5 + CPD-17282 (rxn46327)
- O2 + 2 H+ + CPD-17281 + 2 Fe(II)-[cytochrome b5] <=> 2 H2O + CPD-17282 + 2 Fe(III)-[cytochrome b5] (rxn52244)